Drug: Levocetirizine dihydrochloride (USP)
KEGG drug D08118
Also called: Levocetirizine hydrochloride (JAN); Xyzal (TN)

[Properties]
- Formula: C21H25ClN2O3. 2HCl
- Exact mass: 460.1087
- Mol weight: 461.80

[Efficacy]
- Antiallergic, H1 receptor antagonist

[Diseases]
- Allergic rhinitis

[Targets]
- HRH1

[Pathways of the targets]
- Neuroactive ligand-receptor interaction (hsa04080)
- Inflammatory mediator regulation of TRP channels (hsa04750)

[Metabolism]
- Enzyme: CYP3A4

[Interactions]
- Drug interaction

[Class]
- Anti-allergic agent
- DG01557  Histamine receptor antagonist
- DG01482  Histamine receptor H1 antagonist
- Dermatological agent
- DG03243  Atopic dermatitis agent
- Metabolizing enzyme substrate
- DG01633  CYP3A/CYP3A4 substrate
- DG02913  CYP3A4 substrate

[Products]
- LEVOCETIRIZINE DIHYDROCHLORIDE (A-S Medication Solutions), LEVOCETIRIZINE DIHYDROCHLORIDE (A-S Medication Solutions), LEVOCETIRIZINE DIHYDROCHLORIDE (Bryant Ranch Prepack), LEVOCETIRIZINE DIHYDROCHLORIDE (Bryant Ranch Prepack), LEVOCETIRIZINE DIHYDROCHLORIDE (Bryant Ranch Prepack), LEVOCETIRIZINE DIHYDROCHLORIDE (Bryant Ranch Prepack), LEVOCETIRIZINE DIHYDROCHLORIDE (Bryant Ranch Prepack), LEVOCETIRIZINE DIHYDROCHLORIDE (Bryant Ranch Prepack), LEVOCETIRIZINE DIHYDROCHLORIDE (Bryant Ranch Prepack), LEVOCETIRIZINE DIHYDROCHLORIDE (Bryant Ranch Prepack), LEVOCETIRIZINE DIHYDROCHLORIDE (Bryant Ranch Prepack), LEVOCETIRIZINE DIHYDROCHLORIDE (Bryant Ranch Prepack), LEVOCETIRIZINE DIHYDROCHLORIDE (Camber Pharmaceuticals), LEVOCETIRIZINE DIHYDROCHLORIDE (Camber Pharmaceuticals), LEVOCETIRIZINE DIHYDROCHLORIDE (Chartwell RX), LEVOCETIRIZINE DIHYDROCHLORIDE (Dr.Reddy's laboratories), LEVOCETIRIZINE DIHYDROCHLORIDE (Glenmark Pharmaceuticals), LEVOCETIRIZINE DIHYDROCHLORIDE (Golden State Medical Supply), LEVOCETIRIZINE DIHYDROCHLORIDE (Macleods Pharmaceuticals Limited), LEVOCETIRIZINE DIHYDROCHLORIDE (Marlex Pharmaceuticals), LEVOCETIRIZINE DIHYDROCHLORIDE (Micro Labs Limited), LEVOCETIRIZINE DIHYDROCHLORIDE (NCS HealthCare of KY), LEVOCETIRIZINE DIHYDROCHLORIDE (Northwind Pharmaceuticals), LEVOCETIRIZINE DIHYDROCHLORIDE (Northwind Pharmaceuticals), LEVOCETIRIZINE DIHYDROCHLORIDE (NuCare Pharmaceuticals), LEVOCETIRIZINE DIHYDROCHLORIDE (NuCare Pharmaceuticals), LEVOCETIRIZINE DIHYDROCHLORIDE (NuCare Pharmaceuticals), LEVOCETIRIZINE DIHYDROCHLORIDE (PD-Rx Pharmaceuticals), LEVOCETIRIZINE DIHYDROCHLORIDE (PD-Rx Pharmaceuticals), LEVOCETIRIZINE DIHYDROCHLORIDE (Padagis Israel Pharmaceuticals), LEVOCETIRIZINE DIHYDROCHLORIDE (Preferred Pharmaceuticals), LEVOCETIRIZINE DIHYDROCHLORIDE (Preferred Pharmaceuticals), LEVOCETIRIZINE DIHYDROCHLORIDE (Preferred Pharmaceuticals), LEVOCETIRIZINE DIHYDROCHLORIDE (Proficient Rx LP), LEVOCETIRIZINE DIHYDROCHLORIDE (Proficient Rx LP), LEVOCETIRIZINE DIHYDROCHLORIDE (Proficient Rx LP), LEVOCETIRIZINE DIHYDROCHLORIDE (Proficient Rx LP), LEVOCETIRIZINE DIHYDROCHLORIDE (Proficient Rx LP), LEVOCETIRIZINE DIHYDROCHLORIDE (ScieGen Pharmaceuticals), LEVOCETIRIZINE DIHYDROCHLORIDE (Sun Pharmaceutical Industries), LEVOCETIRIZINE DIHYDROCHLORIDE (Synthon Pharmaceuticals), LEVOCETIRIZINE DIHYDROCHLORIDE (Synthon Pharmaceuticals), LEVOCETIRIZINE DIHYDROCHLORIDE (Teva Pharmaceuticals USA), LEVOCETIRIZINE DIHYDROCHLORIDE (Vensun Pharmaceuticals), LEVOCETIRIZINE DIHYDROCHLORIDE (Westminster Pharmaceuticals)

[Classification]
- Anatomical Therapeutic Chemical (ATC) classification > R RESPIRATORY SYSTEM > R06 ANTIHISTAMINES FOR SYSTEMIC USE > R06A ANTIHISTAMINES FOR SYSTEMIC USE > R06AE Piperazine derivatives > R06AE09 Levocetirizine
- USP drug classification > Respiratory Tract/Pulmonary Agents > Antihistamines > Histamine (H1) Receptor Antagonists, Mildly/Non-sedating > Levocetirizine
- Therapeutic category of drugs in Japan > 4  Agents affecting cellular function > 44  Allergic agents > 449  Miscellaneous > 4490  Miscellaneous
- Drug groups > Anti-allergic agent > DG01557  Histamine receptor antagonist > DG01482  Histamine receptor H1 antagonist > DG01108  Levocetirizine
- Drug groups > Dermatological agent > DG03243  Atopic dermatitis agent
- Drug groups > Metabolizing enzyme substrate > DG01633  CYP3A/CYP3A4 substrate > DG02913  CYP3A4 substrate > DG01108  Levocetirizine
- Drug classes > Anti-allergic agent > DG01482  Histamine receptor H1 antagonist
- Drug classes > Dermatological agent > DG03243  Atopic dermatitis agent
- Target-based classification of drugs > G Protein-coupled receptors > Rhodopsin family > Histamine > HRH1
- New drug approvals in Japan [br08318.html] > Drugs with new active ingredients
- Drug metabolizing enzymes and transporters [br08309.html] > Drug metabolizing enzymes
- Rx-to-OTC switch list in the USA [br08315.html]

[Comment]
- Therapeutic category: 4490
- ATC code: R06AE09
- Chemical structure group: DG01108
- Product (DG01108): D08118<JP/US>

[Cross-references]
- CAS: 130018-87-0
- PubChem: 96024808
- LigandBox: D08118
